Tph2 (MGI:MGI:2651811)
Organism: Mus musculus
Type: Gene Ontology causal activity model

Annotated activities:
- Tph2 acts causally upstream of or within serotonin biosynthetic process [PMID 12584449]
- Tph2 has tryptophan 5-monooxygenase activity [PMID 12511643]
Other statements:
- Tph2 (located in neuron projection (part of neuron)) [PMID 19906978]